Equation: Fe(3+)(out) + ATP + H2O = Fe(3+)(in) + ADP + phosphate + H(+)
Left side:
- Fe(3+) [iron(3+)] (outside): CHEBI:29034; formula Fe, charge 3; SMILES [Fe+3]
- ATP [ATP(4−)]: CHEBI:30616; formula C10H12N5O13P3, charge -4; SMILES Nc1ncnc2c1ncn2[C@@H]1O[C@H](COP(=O)([O-])OP(=O)([O-])OP(=O)([O-])[O-])[C@@H](O)[C@H]1O
- H2O [water]: CHEBI:15377; formula H2O, charge 0; SMILES O
Right side:
- Fe(3+) [iron(3+)] (inside): CHEBI:29034; formula Fe, charge 3; SMILES [Fe+3]
- ADP [ADP(3−)]: CHEBI:456216; formula C10H12N5O10P2, charge -3; SMILES Nc1ncnc2c1ncn2[C@@H]1O[C@H](COP(=O)([O-])OP(=O)([O-])[O-])[C@@H](O)[C@H]1O
- phosphate [hydrogenphosphate]: CHEBI:43474; formula HO4P, charge -2; SMILES O=P([O-])([O-])O
- H(+) [hydron]: CHEBI:15378; formula H, charge 1; SMILES [H+]
Reaction SMILES (left to right): [Fe+3].NC1=NC=NC2=C1N=CN2[C@@H]1O[C@H](COP(=O)([O-])OP(=O)([O-])OP(=O)([O-])[O-])[C@@H](O)[C@H]1O.[H]O[H]>>[Fe+3].NC1=NC=NC2=C1N=CN2[C@@H]1O[C@H](COP(=O)([O-])OP(=O)([O-])[O-])[C@@H](O)[C@H]1O.O=P([O-])([O-])O.[H+]
Status: approved, transport across a membrane, chemically balanced.

Enzymes curated in Swiss-Prot (41 proteins, 36 organisms):
- Actinobacillus pleuropneumoniae (Haemophilus pleuropneumoniae): fbpC (Q57293; by sequence model)
- Agrobacterium fabrum (strain C58 / ATCC 33970) (Agrobacterium tumefaciens (strain C58)): fbpC (Q8U6M1; by sequence model)
- Brucella abortus (strain 2308): fbpC (Q2YKX3; by sequence model)
- Brucella abortus biovar 1 (strain 9-941): fbpC (Q578K3; by sequence model)
- Brucella melitensis biotype 1 (strain ATCC 23456 / CCUG 17765 / NCTC 10094 / 16M): fbpC (Q8YCG3; by sequence model)
- Brucella suis biovar 1 (strain 1330): fbpC (Q8FVV5; by sequence model)
- Escherichia coli (strain K12): fbpC (P37009; by sequence model)
- Escherichia coli O157:H7: fbpC (Q7AH43; by sequence model)
- Fusobacterium nucleatum subsp. nucleatum (strain ATCC 25586 / DSM 15643 / BCRC 10681 / CIP 101130 / JCM 8532 / KCTC 2640 / LMG 13131 / VPI 4355): fbpC (Q8RGC8; by sequence model)
- Haemophilus influenzae (strain 86-028NP): fbpC (Q4QP85; by sequence model)
- Haemophilus influenzae (strain ATCC 51907 / DSM 11121 / KW20 / Rd): fbpC2 (P44513; by sequence model); fbpC1 (P44531; by sequence model)
- Histophilus somni (strain 129Pt) (Haemophilus somnus): fbpC (Q0I2Z4; by sequence model)
- Mannheimia succiniciproducens (strain KCTC 0769BP / MBEL55E): fbpC (Q65S66; by sequence model)
- Mesorhizobium japonicum (strain LMG 29417 / CECT 9101 / MAFF 303099) (Mesorhizobium loti (strain MAFF 303099)): fbpC (Q98G43; by sequence model)
- Neisseria gonorrhoeae: fbpC (Q50966; by sequence model)
- Neisseria gonorrhoeae (strain ATCC 700825 / FA 1090): fbpC (Q5FA19; by sequence model)
- Neisseria meningitidis serogroup A / serotype 4A (strain DSM 15465 / Z2491): fbpC (Q9JVH1; by sequence model)
- Neisseria meningitidis serogroup B (strain ATCC BAA-335 / MC58): fbpC (Q4W575; by sequence model)
- Pasteurella multocida (strain Pm70): fbpC (Q9CM80; by sequence model)
- Pectobacterium atrosepticum (strain SCRI 1043 / ATCC BAA-672) (Erwinia carotovora subsp. atroseptica): fbpC2 (Q6D2F6; by sequence model); fbpC1 (Q6D734; by sequence model)
- Photobacterium profundum (strain SS9): fbpC (Q6LKD4; by sequence model)
- Photorhabdus laumondii subsp. laumondii (strain DSM 15139 / CIP 105565 / TT01) (Photorhabdus luminescens subsp. laumondii): fbpC (Q7N8B9; by sequence model)
- Pseudomonas fluorescens (strain ATCC BAA-477 / NRRL B-23932 / Pf-5): fbpC (Q4KC87; by sequence model)
- Pseudomonas fluorescens (strain Pf0-1): fbpC (Q3KCC5; by sequence model)
- Rhizobium etli (strain ATCC 51251 / DSM 11541 / JCM 21823 / NBRC 15573 / CFN 42): fbpC (Q2K8C8; by sequence model)
- Rhizobium meliloti (strain 1021) (Ensifer meliloti) (Sinorhizobium meliloti): fbpC2 (Q92UV5; by sequence model); fbpC1 (Q92WJ0; by sequence model)
- Rhodococcus jostii (strain RHA1): fbpC3 (Q0RYP7; by sequence model); fbpC2 (Q0S0Z3; by sequence model); fbpC1 (Q0SBZ1; by sequence model)
- Serratia marcescens: fbpC (P21410; by sequence model)
- Streptomyces avermitilis (strain ATCC 31267 / DSM 46492 / JCM 5070 / NBRC 14893 / NCIMB 12804 / NRRL 8165 / MA-4680): fbpC (Q82JY6; by sequence model)
- Streptomyces coelicolor (strain ATCC BAA-471 / A3(2) / M145): fbpC (O86751; by sequence model)
- Vibrio cholerae serotype O1 (strain ATCC 39315 / El Tor Inaba N16961): fbpC (Q9KLQ5; by sequence model)
- Yersinia enterocolitica: fbpC (Q56927; by sequence model)
- Yersinia pestis: fbpC (Q8ZCM2; by sequence model)
- Yersinia pestis bv. Antiqua (strain Antiqua): fbpC (Q1C607; by sequence model)
- Yersinia pestis bv. Antiqua (strain Nepal516): fbpC (Q1CJS9; by sequence model)
- Yersinia pseudotuberculosis serotype I (strain IP32953): fbpC (Q668Q3; by sequence model)

Literature: PMID:1531225, PMID:9573125

Enzyme classification: EC 7.2.2.7, ABC-type Fe(3+) transporter
Gene Ontology function: GO:0015408 ABC-type ferric iron transporter activity
Cross-references: MetaCyc 3.6.3.30-RXN
Rhea entry RHEA:12332.
